A lipid-related gene of Homo sapiens (LIPID MAPS Proteome Database).

EC Number: 3.1.1.4
Summary: This gene encodes a member of the cytosolic phospholipase A2 protein family. Phospholipase A2 enzymes hydrolyze the sn-2 bond of phospholipids, releasing lysophospholipids and fatty acids. This enzyme may be associated with mitochondria and early endosomes. Most tissues also express read-through transcripts from the upstream gene into this gene, some of which may encode fusion proteins combining the N-terminus of the upstream gene including its JmjC domain with the almost complete coding region of this gene, including the C2 and cytoplasmic phospholipase A2 domains. [provided by RefSeq, Jul 2008]
Biophysicochemical Properties: Kinetic parameters: Vmax=7.9 pmol/min/mg enzyme (isoform 5) ; Vmax=3.6 pmol/min/ug enzyme with cAMP as substrate (isoform 4) ; Vmax=140 nmol/min/ug enzyme with 1-[14C]16:0-2-lyso-PC as substrate (isoform 5) ; Vmax=1.6 nmol/min/ug enzyme with 1-[14C]16:0-2-lyso-PC as substrate (isoform 3) ; Vmax=2.1 nmol/min/ug enzyme with 1-16:0-2-[14C]20:4-PC as substrate (isoform 5) ; Vmax=0.6 nmol/min/ug enzyme with 1-16:0-2-[14C]20:4-PE as substrate (isoform 5) ; Vmax=0.8 nmol/min/ug enzyme with 1-16:0-2-[14C]20:4-PE as substrate (isoform 3) ; Vmax=0.3 nmol/min/ug enzyme with 1-16:0-2-[14C]18:2-PE as substrate (isoform 3) ;
Catalytic Activity: Phosphatidylcholine + H(2)O = 1- acylglycerophosphocholine + a carboxylate. {ECO:0000269 PubMed:10085124, ECO:0000269 PubMed:10358058, ECO:0000269 PubMed:16617059}.
Enzyme Regulation: Stimulated by cytosolic Ca(2+)
Function: Calcium-dependent phospholipase A2 that selectively hydrolyzes glycerophospholipids in the sn-2 position with a preference for arachidonoyl phospholipids. Has a much weaker activity than PLA2G4A. Isoform 3 has calcium-dependent activity against palmitoyl-arachidonyl-phosphatidylethanolamine and low level lysophospholipase activity but no activity against phosphatidylcholine. Isoform 5 does have activity against phosphatidylcholine. {ECO:0000269 PubMed:10085124, ECO:0000269 PubMed:10358058, ECO:0000269 PubMed:16617059}.
Similarity: Contains 1 C2 domain. {ECO:0000255 PROSITE- ProRule:PRU00041}.
Similarity: Contains 1 PLA2c domain. {ECO:0000255 PROSITE- ProRule:PRU00555}.
Subcellular Location: Cytoplasm, cytosol
Subcellular Location: Isoform 3: Mitochondrion membrane; Peripheral membrane protein. Early endosome membrane; Peripheral membrane protein. Note=Translocates to membrane vesicles in a calcium-dependent fashion.
Tissue Specificity: Widely expressed. Expressed at higher level in brain, heart, liver, cerebellum and pancreas. Isoform 3 is widely expressed. {ECO:0000269 PubMed:10085124, ECO:0000269 PubMed:10358058, ECO:0000269 PubMed:16617059}.
KEGG pathways: alpha-Linolenic acid metabolism; Arachidonic acid metabolism; Ether lipid metabolism; Fc epsilon RI signaling pathway; Fc gamma R-mediated phagocytosis; Glutamatergic synapse; Glycerophospholipid metabolism; GnRH signaling pathway; Inflammatory mediator regulation of TRP channels; Linoleic acid metabolism; Long-term depression; MAPK signaling pathway; Metabolic pathways; Ovarian steroidogenesis; Oxytocin signaling pathway; Platelet activation; Ras signaling pathway; Serotonergic synapse; Vascular smooth muscle contraction; VEGF signaling pathway
Reactome pathways: Acyl chain remodelling of PC; Acyl chain remodelling of PE; Acyl chain remodelling of PG; Acyl chain remodelling of PS; Glycerophospholipid biosynthesis; Hydrolysis of LPC; IRE1alpha activates chaperones; Metabolism; Metabolism of lipids and lipoproteins; Metabolism of proteins; Phospholipid metabolism; Synthesis of PA; Unfolded Protein Response (UPR); XBP1(S) activates chaperone genes
GO function: calcium-dependent phospholipase A2 activity (IDA); calcium-dependent phospholipid binding (NAS); calcium ion binding (NAS); lysophospholipase activity (NAS)
GO process: activation of signaling protein activity involved in unfolded protein response (TAS); arachidonic acid metabolic process (NAS); calcium-mediated signaling (NAS); cellular protein metabolic process (TAS); endoplasmic reticulum unfolded protein response (TAS); glycerophospholipid biosynthetic process (TAS); glycerophospholipid catabolic process (IDA); inflammatory response (NAS); parturition (NAS); phosphatidic acid biosynthetic process (TAS); phosphatidylcholine acyl-chain remodeling (TAS); phosphatidylethanolamine acyl-chain remodeling (TAS); phosphatidylglycerol acyl-chain remodeling (TAS); phosphatidylserine acyl-chain remodeling (TAS); phospholipid metabolic process (TAS); small molecule metabolic process (TAS)
GO component: cytosol (IDA); endosome (IEA); extracellular region (TAS); mitochondrial inner membrane (TAS)
Domains: Acyl transferase/acyl hydrolase/lysophospholipase; C2 domain; Lysophospholipase, catalytic domain

Name of this entry: PLA2G4B, phospholipase A2, group IVB (cytosolic) (Homo sapiens).